dnm2b (ZFIN:ZDB-GENE-040426-2371)
Organism: Danio rerio
Type: Gene Ontology causal activity model

Annotated activities:
- dnm2b acts causally upstream of or within muscle cell development [mutant phenotype: PMID 23092955]
- dnm2b acts causally upstream of or within glomerular filtration [mutant phenotype: PMID 25962121]
- dnm2b acts causally upstream of or within chordate embryonic development [mutant phenotype: PMID 23418470]
- dnm2b acts causally upstream of or within podocyte development [mutant phenotype: PMID 25962121]
- dnm2b acts causally upstream of or within regulation of actin cytoskeleton organization [mutant phenotype: PMID 25962121]